Caption: During the process of infection, antigen-presenting cells (like dendritic cells) in the draining lymph nodes may use B7-H1 to co-stimulate the differentiation of effector cells. After migration into the infected tissues, activated effector T cells release more IFN-γ after encountering with target cells. At this early stage, the target cells may express no or less B7-H1, and a rapid immune response is warranted for a complete clearance of infection. As the infection continues, the accumulated IFN-γ induces high level of B7-H1 in the target cells and higher PD-1 expression on effector T cells. Thus, the inhibitory signal of B7-H1/PD-1 pathway may eventually delay the T cell response and results in a chronic immune response with an incomplete clearance of infection.
Paper: Immunoregulatory Role of B7-H1 in Chronicity of Inflammatory Responses. Haidong Dong, et al. Cell Mol Immunol. ;3(3):179-187. PMC2186063, F2
Pathway figure: Immunoregulatory Role of B7-H1 in Chronicity of Inflammatory Responses
